Candidate Homo sapiens genes, from OCR of the figure and alias matching: IL6, IL6R, BMP6, HJV, JAK2, STAT3, HAMP

Caption: Schematic diagram illustrating the molecular mechanisms underlying the hepcidin dysregulation in our TAA-induced liver cirrhosis model. Solid arrows indicate established pathways to activate hepcidin (Hamp) transcription (IL6-STAT3 and BMP6-SMAD pathways). Dashed lines indicate hypothesized mechanisms from this study: upregulation of miR-135b-5p lead to downregulation of JAK2 and SMAD protein, resulting in Hamp dysregulation and systemic and hepatic iron overload. Hamp, hepcidin; BMP, bone morphogenetic protein; BMPR, bone morphogenetic protein receptor; SMAD, small-mothers-against-decapentaplegic protein; JAK2, Janus kinase 2; STAT3, signal transducer and activator of transcription 3; HJV, hemojuvelin; IL6, interleukin-6; IL6R, interleukin-6 receptor
Paper: Inactivation of major hepcidin pathways leads to systemic and hepatic iron
overload during development of chemically-induced liver cirrhosis in rats. Takashi Horiuchi, et al. J Toxicol Pathol. 2025 Aug 12;38(4). PMC12509278, F7
Pathway figure: Schematic diagram illustrating the molecular mechanisms underlying the hepcidin dysregulation in our TAA-induced liver cirrhosis model
